Mtmr7 (MGI:MGI:1891693)
GO-CAM causal activity model. Organism: Mus musculus.

Annotated activities:
- Mtmr7 acts causally upstream of or within phosphatidylinositol dephosphorylation [PMID 12890864]
- Mtmr7 has protein binding; input Mtmr9 [PMID 12890864]
Other statements:
- Mtmr7 (located in cytosol) [PMID 12890864]
- Mtmr7 (located in membrane) [PMID 12890864]